EGFL6 (EGF-like-domain, multiple 6)
Signalling relations curated in SPIKE. Organism: Homo sapiens.

Interacts with: SH3GL2 (IP) [PMID 16169070, 16713569]; SH3GL3 (IP) [PMID 16169070, 16713569]